Organism: Buchnera aphidicola subsp. Schizaphis graminum (strain Sg)

Sub-pathway: glutaryl-CoA from L-lysine
Step 6 of 6: Dihydrolipoyllysine-residue succinyltransferase component of 2-oxoglutarate dehydrogenase complex, gene sucB (BUsg_293), UniProt Q8K9N2, EC 2.3.1.61
  N(6)-[(R)-dihydrolipoyl]-L-lysyl-[protein] + succinyl-CoA = N(6)-[(R)-S(8)-succinyldihydrolipoyl]-L-lysyl-[protein] + CoA [RHEA:15213]
  Cofactors: (R)-lipoate
  Function: E2 component of the 2-oxoglutarate dehydrogenase (OGDH) complex which catalyzes the second step in the conversion of 2-oxoglutarate to succinyl-CoA and CO(2).

Pathway: L-lysine degradation via saccharopine pathway (amino-acid degradation) in Buchnera aphidicola subsp. Schizaphis graminum (strain Sg).
